VAC7 (SGD:S000004999)
Organism: Saccharomyces cerevisiae S288C
Type: Gene Ontology causal activity model

Annotated activities:
- VAC7 has enzyme activator activity [genetic interaction: PMID 11950935]
- VAC7 acts in positive regulation of phosphatidylinositol biosynthetic process [genetic interaction: PMID 11950935]
- VAC7 acts in protein localization to vacuolar membrane (input ATG18) [mutant phenotype: PMID 17699591]
Other statements:
- VAC7 (located in cytoplasm) [high throughput direct assay: PMID 11914276]
- VAC7 (located in fungal-type vacuole membrane) [high throughput direct assay: PMID 26928762]
- VAC7 (located in membrane) [direct assay: PMID 9372916]
- VAC7 (part of PAS complex) [physical interaction: PMID 19037259]